MIBiG BGC0000812: huperzine A

Organism: Shiraia sp. slf14 (NCBI taxon 665115)
Biosynthetic class: other ('Alkaloid')
Locus: KF915812.1
Annotation: completeness unknown, quality questionable.

Compounds
- huperzine A: C15H18N2O, 242.1419 Da; SMILES CC=C1C2CC3=C(C=CC(O)=N3)C1(N)CC(C)=C2; database ids npatlas:NPA0438, pubchem:5912039

Genes, in cluster order
- CBR4 (AHG26146.1; 284 aa, + strand): quinone reductase. predicted role: biosynthetic, additional; domain order PKS_KR; EC 1.1.1.-
- uba2 (AHG26147.1; 624 aa, - strand): ubiquitin-activating enzyme E1-like protein. predicted role: biosynthetic, additional; domains ThiF
- SLF14_114 (AHG26148.1; 364 aa, + strand): hypothetical protein
- yvdP (AHG26149.1; 493 aa, + strand): FAD-linked oxidoreductase YvdP-like protein. predicted role: biosynthetic, additional; EC 1.21.-.-
- SLF14_116 (AHG26150.1; 70 aa, + strand): hypothetical protein
- SLF14_117 (AHG26151.1; 214 aa, + strand): dimeric alpha-beta barrel
- cyp450 (AHG26152.1; 552 aa, + strand): putative cytochrome P450. predicted role: biosynthetic, additional; domains p450
- SLF14_119 (AHG26153.1; 385 aa, + strand): hypothetical protein
- SLF14_120 (AHG26154.1; 390 aa, + strand): long-chain-fatty-acid--CoA ligase
- SLF14_121 (AHG26155.1; 259 aa, - strand): acyl-CoA N-acyltransferase
- SLF14_122 (AHG26156.1; 358 aa, - strand): ferrous iron transporter
- SLF14_123 (AHG26157.1; 895 aa, + strand): hypothetical protein
- SLF14_124 (AHG26158.1; 612 aa, - strand): fungal specific transcription factor domain containing protein

References: PMID 24503982